4 reactions in ModelSEED biochemistry, ordered through shared intermediates.

1. succinyl-CoA:glycine C-succinyltransferase (decarboxylating) (rxn00599): Glycine + H+ + Succinyl-CoA <=> CoA + CO2 + 5-Aminolevulinate. EC 2.3.1.37
2. 5-aminolevulinyl-CoA synthase (rxn45445): ATP + CoA + 5-Aminolevulinate <=> PPi + AMP + 5-aminolevulinyl-CoA. dG'0 -2.1 +/- 0.4 kcal/mol (eQuilibrator)
3. unnamed reaction (rxn41652): 5-aminolevulinyl-CoA => CoA + H+ + 2-amino-3-hydroxycyclopent-2-enone
4. unnamed reaction (rxn44133): 5-aminolevulinyl-CoA => CoA + H+ + 2,5-piperidinedione

These steps belong to the MetaCyc pathway 2-amino-3-hydroxycyclopent-2-enone biosynthesis.
Classes: Secondary Metabolite Biosynthesis